3-chloro-4-(dichloromethyl)-5-hydroxy-2(5H)-furanone
Cricetulus griseus, Comparative Toxicogenomics Database, MeSH C054121

3-chloro-4-(dichloromethyl)-5-hydroxy-2(5H)-furanone results in increased mutagenesis of gene:
- ATP1A1 (PMID 7523875)
- HPRT1 (PMID 7519319)
